Snx3 (MGI:MGI:1860188)
GO-CAM causal activity model. Organism: Mus musculus.

Annotated activities:
- Snx3 acts causally upstream of or within transferrin transport [mutant phenotype: PMID 23416069]
- Snx3 acts causally upstream of or within regulation of protein metabolic process [mutant phenotype: PMID 23416069]
- Snx3 acts causally upstream of or within hemoglobin biosynthetic process [mutant phenotype: PMID 23416069]
- Snx3 acts causally upstream of or within regulation of intracellular protein transport [mutant phenotype: PMID 23416069]
- Snx3 acts causally upstream of or within heme biosynthetic process [sequence orthology: PMID 23416069]
- Snx3 has protein binding; input Abcb10 [physical interaction: PMID 23416069]
- Snx3 has protein binding; input Tfrc [physical interaction: PMID 23416069]